XLFG
KEGG glycan G00732
Also called: XLFGol; (Gal)2 (Glc)4 (LFuc)1 (Xyl)3

Properties:
* Mass: 1533.4
* Composition: (Gal)2 (Glc)4 (LFuc)1 (Xyl)3

References:
* York WS et al. Structural analysis of xyloglucan oligosaccharides by 1H-n.m.r. spectroscopy and fast-atom-bombardment mass spectrometry. Carbohydr Res 200:9-31 (1990) PMID:2379217
* Pauly M et al. Changes in the structure of xyloglucan during cell elongation. Planta 212:842-50 (2001) PMID:11346960
* Vierhuis E et al. Structural analyses of two arabinose containing oligosaccharides derived from olive fruit xyloglucan: XXSG and XLSG. Carbohydr Res 332:285-97 (2001) PMID:11376608
